MNXR168701: mannuronan 5-epimerase

Reaction: [alginate](n) = [(1->4)-beta-D-mannuronosyl](n)
Not balanced or not checked.
EC numbers: 5.1.3.37 (mannuronan 5-epimerase)

The same reaction in each source database:
- Rhea 45572: [(1->4)-beta-D-mannuronosyl](n) = [alginate](n)
